Schematic drawing showing that MSC-exo eye drops alleviate GVHD-associated dry eye disease by reprogramming M1 macrophages to M2 via miR-204–mediated targeting of IL-6R/Stat3 pathway
miR-204–containing exosomes ameliorate GVHD-associated dry eye disease. Tian Zhou, et al. Sci Adv. 2022 Jan;8(2):eabj9617. PMC8754411, F8

The miR-204 in MSC-exo directly targeted the Il-6r gene and suppressed the activation of IL-6R/Stat3 pathway, resulting in the M1 macrophages in the dry eye cornea to reprogram toward immunosuppressive M2 phenotype. MSC-exo, which are enriched in miR-204, could restore the ocular surface homeostasis by switching M1 to M2 and ameliorate the inflammatory destruction during the GVHD-associated dry eye disease.

Possible Homo sapiens genes, matched automatically to the figure's text: CD63, CD9, CD81, STAT3, ARG1
